Target: PLPPR5
Organism: Homo sapiens
Identifier: Q32ZL2
Protein name: Phospholipid phosphatase-related protein type 5

Regulation collected from pathway and interaction resources:
1. FOXP3 (Forkhead box protein P3) regulates transcription of PLPPR5 [HTRIdb; PMID 20554955]

Intercellular roles and location: cell surface, cell surface enzyme, plasma membrane, transmembrane